# CERS2 (Ceramide synthase 2, Q96G23), Homo sapiens

Lipid metabolism enzyme curated in SwissLipids (SLP:000000256). Curated reactions: 18.

1. eicosanoyl-CoA + octadecasphinganine => CoA + N-(eicosanoyl)-sphinganine + H+ (RHEA:36556)
2. octadecasphinganine + docosanoyl-CoA => H+ + CoA + N-(docosanoyl)-sphinganine (RHEA:36536)
3. hexacosanoyl-CoA + octadecasphinganine => H+ + N-(hexacosanoyl)-sphinganine + CoA (RHEA:33352)
4. octadecasphinganine + hexacosenoyl-CoA => N-hexacosenoylsphinganine + H+ + CoA (RHEA:36720)
5. octadecasphinganine + 2-hydroxytetracosanoyl-CoA => N-(2-hydroxytetracosanoyl)sphinganine + CoA + H+ (RHEA:36628)
6. 2-hydroxydocosanoyl-CoA + octadecasphinganine => CoA + N-(2-hydroxydocosanoyl)sphinganine + H+ (RHEA:36620)
7. octadecasphinganine + 2-hydroxy-tetracosenoyl-CoA => N-2-hydroxy-tetracosenoylsphinganine + CoA + H+ (RHEA:36768)
8. tetracosanoyl-CoA + heptadecasphingosine => N-tetracosanoyl-heptadecasphingosine + CoA + H+ (RHEA:36740)
9. octadecasphing-4-enine + tetracosanoyl-CoA => CoA + H+ + N-(tetracosanoyl)-sphing-4-enine (RHEA:37116)
10. tetracosenoyl-CoA + octadecasphing-4-enine => H+ + CoA + N-tetracosenoylsphingosine (RHEA:37124)
11. octadecasphinganine + (15Z)-tetracosenoyl-CoA => N-(15Z-tetracosenoyl)-sphinganine + H+ + CoA (RHEA:36668)
12. tetracosanoyl-CoA + octadecasphinganine => H+ + N-(tetracosanoyl)-sphinganine + CoA (RHEA:33592)
13. hexadecanoyl-CoA + sphinganine => CoA + H+ + N-hexadecanoylsphinganine (RHEA:36540)
14. octadecasphinganine + (9Z)-octadecenoyl-CoA => N-(9Z-octadecenoyl)-sphinganine + CoA + H+ (RHEA:36576)
15. sphinganine + tetracosenoyl-CoA => CoA + H+ + N-tetracosenoylsphinganine (RHEA:36716)
16. (13Z)-docosenoyl-CoA + sphing-4-enine => CoA + H(+) + N-(13Z-docosenoyl)-sphing-4-enine (RHEA:64045)
17. (13Z)-docosenoyl-CoA + sphinganine => CoA + H(+) + N-(13Z-docosenoyl)-sphinganine (RHEA:64049)
18. (13Z)-docosenoyl-CoA + 4-hydroxysphinganine => CoA + H(+) + N-(13Z-docosenoyl)-4R-hydroxysphinganine (RHEA:64053)